Target: DNA topoisomerase I
Class: enzyme
Family: DNA topoisomerases
Genes: human TOP1; mouse Top1; rat Top1

Ligands:
- Approved drug: irinotecan (inhibitor, inhibition; bovine; PMID 9655905, 8182764)
- (S)-DRF-1042 (inhibitor, inhibition; human)
- compound 19 [PMID: 7707314] (inhibitor, inhibition; pIC50 7.6; bovine; PMID 7707314)
- compound 5z [PMID: 8410981] (inhibitor, inhibition; pIC50 7.6; bovine; PMID 8410981)